Reaction: H2O + Glycerol 3-phosphate <-> Phosphate + Glycerol (SABIO-RK)

Homo sapiens: N-acylneuraminate-9-phosphatase (EC 3.1.3.29), NANP (Q8TBE9). Source: Identification of the sequence encoding N-acetylneuraminate-9-phosphate phosphatase (PMID 16237198).
  H2O + Glycerol 3-phosphate => Glycerol + Phosphate
  values for wildtype polyHis tagged, pH 7.4, 37.0 °C: kcat/Km(Glycerol 3-phosphate) 47 M^-1 s^-1
Lilium longiflorum: inositol-phosphate phosphatase (EC 3.1.3.25). Source: myo-Inositol-1-Phosphatase from the Pollen of Lilium longiflorum Thunb (PMID 16662572).
  H2O + Glycerol 3-phosphate => Phosphate + Glycerol; tissue pollen; cofactor Mg2+; pH 8.5, 37 °C; Km(Glycerol 3-phosphate) 0.000382 M, concentration(Mg2+) 0.004 M
Saccharomyces cerevisiae: glycerol-1-phosphatase (EC 3.1.3.21).
  Glycerol 3-phosphate + H2O => Glycerol + Phosphate; concentration(Glycerol 3-phosphate) 0.000274 M, Vmax 0.0008833 M s^-1, Km(Glycerol 3-phosphate) 0.0035 M